A biochemical reaction

Equation:
Isoliquiritigenin <=> Liquiritigenin

Compounds:
  Isoliquiritigenin (C08650, C15H12O4)
  Liquiritigenin (C09762, C15H12O4)

Substrate-product pairs:
  Isoliquiritigenin / Liquiritigenin (RC00718)

Pathways:
  Flavonoid biosynthesis (map00941)
  Metabolic pathways (map01100)
  Biosynthesis of secondary metabolites (map01110)

Modules:
  Flavanone biosynthesis, p-coumaroyl-CoA => liquiritigenin (M00940)

This reaction is flavanone lyase (decyclizing).
KEGG reaction R06556

Enzymes:
  chalcone isomerase (EC 5.5.1.6)

Orthologs:
  chalcone isomerase (K01859): Arabidopsis TT5, CHIL, AT5G66220

Comment:
  chalcone isomerase
